Automatic matches of the figure's words to Homo sapiens gene names (unchecked): MAPK8, MAPK14, MAPK13, MAPK10, CAT, MAPK12, MAPK11, MAPK3, MAPK9, MAPK1

Caption: . Model of the role of Ste12 as down-stream target of the Tmk1 MAP kinase pathway and as target of additional, still unknown pathways.
Paper: The Transcription Factor Ste12 Mediates the Regulatory Role of the Tmk1 MAP Kinase in Mycoparasitism and Vegetative Hyphal Fusion in the Filamentous Fungus Trichoderma atroviride . Sabine Gruber, et al. PLoS One. 2014;9(10):e111636. PMC4214791, F9
Pathway figure: Transcription Factor Ste12 Mediates the Regulatory Role of the Tmk1 MAP Kinase in Mycoparasitism and Vegetative Hyphal Fusion in the Filamentous Fungus Trichoderma atroviride
